(Glc)1(GlcNAc)2(Man)9(PP-Dol)1 (cpd21698) in ModelSEED biochemistry

KEGG G10598

Formed in:
- (GlcNAc)2(Man)9(PP-Dol)1 + Dolichyl D-glucosyl phosphate <=> Dolichyl phosphate + (Glc)1(GlcNAc)2(Man)9(PP-Dol)1 (rxn31502)
Consumed in:
- (Glc)1(GlcNAc)2(Man)9(PP-Dol)1 + Dolichyl D-glucosyl phosphate <=> Dolichyl phosphate + (Glc)2(GlcNAc)2(Man)9(PP-Dol)1 (rxn31503)